Sohlh1 (MGI:MGI:2684956)
Organism: Mus musculus
Type: Gene Ontology causal activity model

Annotated activities:
- Sohlh1 has DNA-binding transcription factor activity [direct assay: PMID 16690745]
- Sohlh1 has identical protein binding; input Sohlh1 [physical interaction: PMID 22056784]
- Sohlh1 acts causally upstream of or within regulation of gene expression (occurs in ovary) [mutant phenotype: PMID 18753606]
- Sohlh1 acts causally upstream of or within cell differentiation (occurs in testis; results in acquisition of features of spermatocyte) [mutant phenotype: PMID 16564520]
- Sohlh1 acts causally upstream of or within positive regulation of DNA-templated transcription [direct assay: PMID 16690745]
- Sohlh1 acts causally upstream of or within oogenesis (occurs in ovary) [mutant phenotype: PMID 16690745]
- Sohlh1 acts causally upstream of or within spermatogenesis (occurs in testis) [mutant phenotype: PMID 16564520]
- Sohlh1 acts causally upstream of or within ovarian follicle development (results in development of ovary) [mutant phenotype: PMID 16690745]
- Sohlh1 has protein binding; input Sohlh2 [physical interaction: PMID 22056784]
Other statements:
- Sohlh1 (located in cytoplasm (part of oocyte; part of ovary primordial follicle)) [direct assay: PMID 18753606]
- Sohlh1 (located in cytoplasm (part of ovary primary follicle; part of oocyte)) [direct assay: PMID 18753606]
- Sohlh1 (located in cytoplasm (part of ovary secondary follicle; part of oocyte)) [direct assay: PMID 18753606]
- Sohlh1 (located in cytoplasm) [direct assay: PMID 16690745]
- Sohlh1 (located in nucleus (part of spermatogonium; part of testis)) [direct assay: PMID 16564520]
- Sohlh1 (located in nucleus) [direct assay: PMID 16690745]